RASSF8-AS1 (Homo sapiens): relations recorded in Comparative Toxicogenomics Database

RASSF8-AS1 is affected by entinostat [PMID 26272509]; mercury dibromide [PMID 26272509]; phenylmercury acetate [PMID 26272509]; trichostatin A [PMID 26272509]; valproic acid [PMID 26272509, 28001369].